Cope: innate immunity interactions
Curated in InnateDB. Organism: Mus musculus.

- Complex of 291 interactors (physical association; G3bp1 rna, Mug1 rna, Sepsecs rna, Kif24 rna, Rtn3 rna, Tmem210 rna, Bpifb5 rna, Bcas1 rna, Mamld1 rna, 4933411K16Rik rna, Mfge8 rna, Tead3 rna, Cope rna, P4htm rna, Dnttip1 rna, Rab11fip2 rna, Dnajc10 rna, Src rna, Fbxo28 rna, Fstl4 rna, Mrpl15 rna, Zc3h10 rna, Mob3b rna, Mt4 rna, Bdkrb1 rna, Hmox1 rna, 6030452D12Rik rna, Ubr3 rna, Ikbke rna, Ctnna1 rna, Dcaf7 rna, Kndc1 rna, Camk1g rna, Dcaf5 rna, Hira rna, Ranbp2 rna, Kpnb1 rna, Mink1 rna, BC025446 rna, 1700019G17Rik rna, Ddx17 rna, Taar9 rna, Pgf rna, Mapk8ip2 rna, Rps2 rna, Slc25a4 rna, Chid1 rna, Slc25a1 rna, Pycrl rna, Tmprss3 rna, Gm6460 rna, Draxin rna, Tnxb rna, Fus rna, Rangap1 rna, Stk17b rna, Gtpbp6 rna, Fgfr4 rna, Miox rna, 2310061C15Rik rna, Tnrc6c rna, Nlrc5 rna, Epn1 rna, Dlst rna, Neu1 rna, Asb13 rna, Rere rna, Luc7l2 rna, Srsf1 rna, Ccnc rna, Ebf4 rna, Chd4 rna, Mknk2 rna, Hadh rna, Scarf2 rna, 2310036O22Rik rna, Acsf2 rna, Cxcr4 rna, Ddi2 rna, Mtch2 rna, Zfp692 rna, Ifngr2 rna, March6 rna, Rundc3a rna, Snhg3 rna, Kpna2 rna, Sox15 rna, BC005537 rna, Hdac10 rna, Pcsk7 rna, Npm3 rna, Pfkl rna, Gabarap rna, Serpina10 rna, Ddx51 rna, Sdk2 rna, Csnk1g2 rna, Pi4ka rna, Rnf115 rna, Sumo3 rna, Gnpat rna, Masp2 rna, Tbrg4 rna, Vamp2 rna, Sdf2l1 rna, Alg9 rna, Cth rna, Parvg rna, Tssk5 rna, Sh3rf1 rna, Zranb2 rna, Sec24c rna, Recql5 rna, Psmd6 rna, Parl rna, Rsl24d1 rna, Rnf5 rna, Mdn1 rna, Rab4b rna, Rexo1 rna, Thumpd3 rna, Atp13a2 rna, Pou2af1 rna, Timm23 rna, Chd3 rna, Tmbim6 rna, Ifrd2 rna, Srsf5 rna, Gnas rna, Smg5 rna, Hnrnpab rna, Mal rna, Pex19 rna, Srpr rna, Rnf4 rna, Olfr1163 rna, Traf2 rna, Bap1 rna, Aspa rna, Shisa5 rna, Acaca rna, Ddx50 rna, Olfr684 rna, Rbx1 rna, Coq6 rna, Dtnb rna, Eif4g1 rna, Morc2a rna, Opn5 rna, Anapc2 rna, Lrrc33 rna, Rabggtb rna, Pdia6 rna, Tcf3 rna, Glt8d1 rna, Wdr61 rna, Inhbb rna, Adnp2 rna, Ilf3 rna, Ubp1 rna, Ranbp3 rna, R3hdm1 rna, Mcm7 rna, Xrn2 rna, Hiat1 rna, Mcm4 rna, Pa2g4 rna, P2rx4 rna, Dand5 rna, Slc29a1 rna, Elovl1 rna, Ccna2 rna, Rbm38 rna, Dtymk rna, Appbp2 rna, ORF61 rna, Mef2d rna, Mkrn1 rna, Tkt rna, Ddx49 rna, Dgkz rna, Amy1 rna, Nat10 rna, Ankzf1 rna, Cabin1 rna, Ptp4a2 rna, Lactb2 rna, Pml rna, Imp3 rna, Polr2d rna, Bst2 rna, Emd rna, 2010204K13Rik rna, D4Wsu53e rna, Lrrc71 rna, Rcl1 rna, Arhgap23 rna, Ahcy rna, Bhlhe40 rna, Cyb5r1 rna, Bag3 rna, Ivns1abp rna, Lphn1 rna, Ak2 rna, Spcs3 rna, Tug1 rna, Nedd8 rna, B4galt1 rna, Pitpnm2 rna, 2410001C21Rik rna, Actc1 rna, Rasal1 rna, Rnf123 rna, TDPOZ1 rna, 1300001I01Rik rna, Xrcc6bp1 rna, Rer1 rna, Cyb5b rna, Pcnp rna, Stmn1 rna, Nup62 rna, Gna11 rna, Ncapd2 rna, Dpp7 rna, Vipas39 rna, Arfgap1 rna, Cd72 rna, Mll2 rna, Klhdc2 rna, Mll3 rna, Rmnd1 rna, 2810008D09Rik rna, Wdr77 rna, Slc35c2 rna, Tlk2 rna, Pdcd6 rna, Irf3 rna, Rgl2 rna, Rrnad1 rna, Clk1 rna, BC005624 rna, Zcchc17 rna, Fermt3 rna, Dync1li1 rna, Ing4 rna, Ace rna, Mettl22 rna, Tef rna, Dnaja3 rna, Pafah1b3 rna, Pdcd11 rna, Atp2a1 rna, Sall1 rna, Ctsa rna, Atg4d rna, Rbm6 rna, Slc25a12 rna, Psmb7 rna, Dctn2 rna, Ino80 rna, Chtop rna, Fbxl3 rna, Bmi1 rna, Csnk1d rna, Arl1 rna, Clcn4-2 rna, Tuba3a rna, Oxct1 rna, Trim25 rna, Tbc1d23 rna, Pnp rna, Mbtd1 rna, Trim11 rna, Akt3 rna, Kif1c rna, Prpsap1 rna, Smap2 rna, Larp1 rna, Olfr456 rna, Supt4h1 rna, Spata2 rna, Uhrf1bp1l rna, Sae1 rna). rna immunoprecipitation, B cell, spleen, PMID 23553835